Left side:
- (22S)-22-hydroxycampest-4-en-3-one: CHEBI:72330; formula C28H46O2, charge 0; SMILES CC(C)[C@H](C)C[C@H](O)[C@@H](C)[C@H]1CC[C@H]2[C@@H]3CCC4=CC(=O)CC[C@]4(C)[C@H]3CC[C@]12C
- reduced [NADPH--hemoprotein reductase]: GENERIC:11964; reactive part FMNH2 (CHEBI:57618)
- O2 [dioxygen]: CHEBI:15379; formula O2, charge 0; SMILES O=O
Right side:
- (22R,23R)-22,23-dihydroxycampest-4-en-3-one: CHEBI:80402; formula C28H46O3, charge 0; SMILES CC(C)[C@H](C)[C@@H](O)[C@H](O)[C@@H](C)[C@H]1CC[C@H]2[C@@H]3CCC4=CC(=O)CC[C@]4(C)[C@H]3CC[C@]12C
- oxidized [NADPH--hemoprotein reductase]: GENERIC:11965; reactive part FMN (CHEBI:58210)
- H2O [water]: CHEBI:15377; formula H2O, charge 0; SMILES O
- H(+) [hydron]: CHEBI:15378; formula H, charge 1; SMILES [H+]
Reaction SMILES (left to right): [H][C@@]12CC/C3=C/C(=O)CC[C@]3(C)[C@@]1([H])CC[C@@]1(C)[C@@]2([H])CC[C@]1([H])[C@H](C)[C@@H](O)C[C@@H](C)C(C)C.CC1=C(C)C=C2C(=C1)NC1=C(NC(=O)NC1=O)N2C[C@H](O)[C@H](O)[C@H](O)COP(=O)([O-])[O-].O=O>>[H][C@@]12CC/C3=C/C(=O)CC[C@]3(C)[C@@]1([H])CC[C@@]1(C)[C@@]2([H])CC[C@]1([H])[C@H](C)[C@@H](O)[C@H](O)[C@@H](C)C(C)C.CC1=C(C)C=C2C(=C1)/N=C1/C(=O)[N-]C(=O)N=C1N2C[C@H](O)[C@H](O)[C@H](O)COP(=O)([O-])[O-].[H]O[H].[H+]
Status: approved, chemically balanced.

Literature: PMID:17138693

These participants make up RHEA:69823: (22S)-22-hydroxycampest-4-en-3-one + reduced [NADPH--hemoprotein reductase] + O2 = (22R,23R)-22,23-dihydroxycampest-4-en-3-one + oxidized [NADPH--hemoprotein reductase] + H2O + H(+)
Cross-references: MetaCyc RXN-11530; KEGG R07787
